Pentose phosphate pathway in Rhizobium rhizogenes (strain K84 / ATCC BAA-868) (Agrobacterium radiobacter)

Class: Carbohydrate degradation

Sub-pathway: D-ribose 5-phosphate from D-ribulose 5-phosphate (non-oxidative stage)
Step 1 of 1: Ribose-5-phosphate isomerase A, gene rpiA (Arad_2687), UniProt B9JFX9, EC 5.3.1.6
  aldehydo-D-ribose 5-phosphate = D-ribulose 5-phosphate [RHEA:14657]
  Evidence for the pathway: by sequence model

Sub-pathway: D-glyceraldehyde 3-phosphate and beta-D-fructose 6-phosphate from D-ribose 5-phosphate and D-xylulose 5-phosphate (non-oxidative stage)
Step 2 of 3: Transaldolase, gene tal (Arad_3999), UniProt B9JAX6, EC 2.2.1.2
  D-sedoheptulose 7-phosphate + D-glyceraldehyde 3-phosphate = D-erythrose 4-phosphate + beta-D-fructose 6-phosphate [RHEA:17053]
  Location: Cytoplasm
  Evidence for the pathway: by sequence model
